Herrgård2008_MetabolicNetwork_Yeast (BioModels MODEL0072364382): Alternate Carbon Metabolism
Organism: Saccharomyces cerevisiae
38 reactions.

reaction | equation | compartment | EC | gene rule | PMID
2: 1,3-beta-glucan synthase | UDPglucose <-> 1,3-beta-D-Glucan + H+ + UDP | cytoplasm | 2.4.1.34 | - | 7649185
1319: 1,3-beta-glucan synthase | UDPglucose <-> 1,3-beta-D-Glucan + H+ + UDP | cytoplasm | 2.4.1.34 | - | 7649185
3: 1,6-beta-glucan synthase | UDPglucose <-> 1,6-beta-D-Glucan + H+ + UDP | cytoplasm | - | - | 8321211
1320: 1,6-beta-glucan synthase | UDPglucose <-> 1,6-beta-D-Glucan + H+ + UDP | cytoplasm | - | - | 8321211
65: Aminoacetone:oxygen oxidoreductase(deaminating)(flavin-containing) | Aminoacetone + H2O + O2 <-> Hydrogen peroxide + Methylglyoxal + Ammonium | cytoplasm | - | - | 3086094
818: L-Lactaldehyde:NADP+ 1-oxidoreductase | H+ + Methylglyoxal + Nicotinamide adenine dinucleotide phosphate - reduced <-> L-Lactaldehyde + Nicotinamide adenine dinucleotide phosphate | cytoplasm | 1.1.1.283 | - | 12722185
820: lactaldehyde dehydrogenase | H2O + L-Lactaldehyde + Nicotinamide adenine dinucleotide <-> 2 H+ + L-Lactate + Nicotinamide adenine dinucleotide - reduced | cytoplasm | - | - | 3908097
1575: L-Lactaldehyde:NADP+ 1-oxidoreductase | H+ + Methylglyoxal + Nicotinamide adenine dinucleotide phosphate - reduced <-> L-Lactaldehyde + Nicotinamide adenine dinucleotide phosphate | cytoplasm | 1.1.1.21 | - | 12722185
829: lactoylglutathione lyase | Reduced glutathione + Methylglyoxal <-> (R)-S-Lactoylglutathione | cytoplasm | 4.4.1.5 | - | -
677: hydroxyacylglutathione hydrolase | H2O + (R)-S-Lactoylglutathione <-> Reduced glutathione + H+ + D-Lactate | cytoplasm | 3.1.2.6 | - | -
370: (R)-Lactate:ferricytochrome-c 2-oxidoreductase | D-Lactate [cytoplasm] + 2 Ferricytochrome c [mitochondrion] <-> Pyruvate [cytoplasm] + 2 H+ [mitochondrion] + 2 Ferrocytochrome c [mitochondrion] | several | 1.1.2.4 | - | -
1432: (R)-Lactate:ferricytochrome-c 2-oxidoreductase | D-Lactate [cytoplasm] + 2 Ferricytochrome c [mitochondrion] <-> Pyruvate [cytoplasm] + 2 H+ [mitochondrion] + 2 Ferrocytochrome c [mitochondrion] | several | 1.1.2.4 | - | -
1433: (R)-Lactate:ferricytochrome-c 2-oxidoreductase | D-Lactate [cytoplasm] + 2 Ferricytochrome c [mitochondrion] <-> Pyruvate [cytoplasm] + 2 H+ [mitochondrion] + 2 Ferrocytochrome c [mitochondrion] | several | 1.1.2.4 | - | -
1434: (R)-Lactate:ferricytochrome-c 2-oxidoreductase | D-Lactate [cytoplasm] + 2 Ferricytochrome c [mitochondrion] <-> Pyruvate [cytoplasm] + 2 H+ [mitochondrion] + 2 Ferrocytochrome c [mitochondrion] | several | 1.1.2.4 | - | -
875: methylglyoxal synthase | Dihydroxyacetone phosphate <-> Methylglyoxal + Phosphate | cytoplasm | - | - | -
81: Acetaldehyde condensation | 2 Acetaldehyde <-> (R)-Acetoin | cytoplasm | 4.1.1.1 | - | 12902239
269: (R,R)-butanediol dehydrogenase | (R,R)-2,3-Butanediol + Nicotinamide adenine dinucleotide <-> (R)-Acetoin + H+ + Nicotinamide adenine dinucleotide - reduced | cytoplasm | 1.1.1.4 | - | 10938079
1331: Acetaldehyde condensation | 2 Acetaldehyde <-> (R)-Acetoin | cytoplasm | 4.1.1.1 | - | 12902239
1332: Acetaldehyde condensation | 2 Acetaldehyde <-> (R)-Acetoin | cytoplasm | 4.1.1.1 | - | 12902239
216: D-arabinose 1-dehydrogenase (NAD) | D-Arabinose + Nicotinamide adenine dinucleotide <-> D-Arabinono-1,4-lactone + H+ + Nicotinamide adenine dinucleotide - reduced | cytoplasm | 1.1.1.116 | - | 17097644
456: Endopolygalacturonase (extracellular) | H2O + Pectin <-> D-Galacturonate | extracellular | 3.2.1.15 | - | 10028181
639: glucan 1,4-alpha-glucosidase, vacuole | glycogen + H2O <-> D-Glucose | vacuole | 3.2.1.3 | - | 11486014
1253: alpha,alpha-trehalase (vacuolar) | H2O + Trehalose <-> 2 D-Glucose | vacuole | 3.2.1.28 | - | -
675: glycogen (starch) synthase | H2O + UDPglucose <-> (1,4-alpha-D-Glucosyl)n + H+ + UDP | cytoplasm | 2.4.1.11 | - | 8900126
619: 1,4-alpha-glucan branching enzyme | (1,4-alpha-D-Glucosyl)n <-> glycogen + H2O | cytoplasm | 2.4.1.18 | - | -
638: glucan 1,4-alpha-glucosidase | glycogen + H2O <-> D-Glucose | cytoplasm | 2.4.1.25 | - | 11094287
1160: D-sorbitol reductase | D-Glucose + H+ + Nicotinamide adenine dinucleotide phosphate - reduced <-> Nicotinamide adenine dinucleotide phosphate + D-Sorbitol | cytoplasm | 1.1.1.21 | - | -
1158: D-sorbitol dehydrogenase (D-fructose producing) | Nicotinamide adenine dinucleotide + D-Sorbitol <-> D-Fructose + H+ + Nicotinamide adenine dinucleotide - reduced | cytoplasm | 1.1.1.14 | - | -
1252: alpha,alpha-trehalase | H2O + Trehalose <-> 2 D-Glucose | cytoplasm | 3.2.1.28 | - | 8764988
641: glycogen phosphorylase | glycogen + Phosphate <-> D-Glucose 1-phosphate | cytoplasm | 2.4.1.1 | - | -
1528: glycogen (starch) synthase | H2O + UDPglucose <-> (1,4-alpha-D-Glucosyl)n + H+ + UDP | cytoplasm | 2.4.1.11 | - | 8900126
1529: glycogen (starch) synthase | H2O + UDPglucose <-> (1,4-alpha-D-Glucosyl)n + H+ + UDP | cytoplasm | 2.4.1.11 | - | 8900126
1530: glycogen (starch) synthase | H2O + UDPglucose <-> (1,4-alpha-D-Glucosyl)n + H+ + UDP | cytoplasm | 2.4.1.11 | - | 8900126
678: hydroxyacylglutathione hydrolase, mitochondrial | H2O + (R)-S-Lactoylglutathione <-> Reduced glutathione + H+ + D-Lactate | mitochondrion | 3.1.2.6 | - | -
1159: L-sorbitol dehydrogenase (L-sorbose-producing) | Nicotinamide adenine dinucleotide + L-Sorbitol <-> H+ + Nicotinamide adenine dinucleotide - reduced + L-Sorbose | cytoplasm | 1.1.1.14 | - | -
1203: sucrose hydrolyzing enxyme, extracellular | H2O + Sucrose <-> D-Fructose + D-Glucose | extracellular | 3.2.1.26 | - | -
1251: alpha,alpha-trehalose-phosphate synthase (UDP-forming) | D-Glucose 6-phosphate + UDPglucose <-> H+ + alpha,alpha'-Trehalose 6-phosphate + UDP | cytoplasm | 2.4.1.15 | - | 8444170
1250: trehalose-phosphatase | H2O + alpha,alpha'-Trehalose 6-phosphate <-> Phosphate + Trehalose | cytoplasm | 3.1.3.12 | - | 8444170